Bifunctional polymyxin resistance protein ArnA (gene ARNA, UniProt Q5PNA6, HMDBP13768)

Organism: Salmonella enterica subsp. enterica serovar Paratyphi A str. ATCC 9150
EC: 2.1.2.13, 1.1.1.305
Specific function: Bifunctional enzyme that catalyzes the oxidative decarboxylation of UDP-glucuronic acid (UDP-GlcUA) to UDP-4-keto-arabinose (UDP-Ara4O) and the addition of a formyl group to UDP-4-amino-4-deoxy-L-arabinose (UDP-L-Ara4N) to form UDP-L-4-formamido-arabinose (UDP-L-Ara4FN). The modified arabinose is attached to lipid A and is required for resistance to polymyxin and cationic antimicrobial peptides.
Domains: Formyl_trans_N (PF00551), Epimerase (PF01370), Formyl_trans_C (PF02911)

Associated metabolites:
Lipopolysaccharide; Polymyxin

Pathways:
Amino sugar and nucleotide sugar metabolism (map00520); Cationic antimicrobial peptide (CAMP) resistance (map01503); lipopolysaccharide biosynthesis; UDP-4-deoxy-4-formamido-beta-L-arabinose biosynthesis

Gene Ontology:
Biological process: lipid A biosynthetic process; lipopolysaccharide biosynthetic process; response to antibiotic
Molecular function: UDP-4-amino-4-deoxy-L-arabinose formyltransferase activity; UDP-glucuronic acid dehydrogenase activity

References:
PMID 15531882